A compound

Properties
Formula: C9H11ClO3
Exact mass: 202.0397
Mol weight: 202.6348

Classification
Anatomical Therapeutic Chemical (ATC) classification > D DERMATOLOGICALS > D01 ANTIFUNGALS FOR DERMATOLOGICAL USE > D01A ANTIFUNGALS FOR TOPICAL USE > D01AE Other antifungals for topical use > D01AE07 this compound

Name of this compound: Chlorphenesin
KEGG compound C07928

Comment
ATC code: D01AE07

Cross-references
CAS: 104-29-0
PubChem: 10130
ChEBI: 3642
NIKKAJI: J5.029F
